Glycerophospholipid metabolism in Zymomonas mobilis subsp. mobilis (strain ATCC 31821 / ZM4 / CP4)

Class: Membrane lipid metabolism

Member: Glycerol-3-phosphate dehydrogenase [NAD(P)+], gene gpsA (ZMO1905), UniProt Q5NL81, EC 1.1.1.94
  dihydroxyacetone phosphate + NADH + H(+) => sn-glycerol 3-phosphate + NAD(+) [RHEA:11092]
  dihydroxyacetone phosphate + NADPH + H(+) => sn-glycerol 3-phosphate + NADP(+) [RHEA:11096]
  Location: Cytoplasm
  Evidence for the pathway: by sequence model
